Compound: 3-Sulfolactate
KEGG compound C16069

Properties:
Formula: C3H6O6S
Exact mass: 169.9885
Mol weight: 170.14

Reactions:
3-Sulfopyruvate + NADH + H+ <=> 3-Sulfolactate + NAD+ (R08590)

Cross-references:
PubChem: 47205379
ChEBI: 38023
NIKKAJI: J596.122J
